Organism: Escherichia coli O9:H4 (strain HS)

Sub-pathway: adenosylcobalamin from cob(II)yrinate a,c-diamide
Step 7 of 7: Adenosylcobinamide-GDP ribazoletransferase, gene cobS (EcHS_A2115), UniProt A8A1K6, EC 2.7.8.26
  alpha-ribazole + adenosylcob(III)inamide-GDP = adenosylcob(III)alamin + GMP + H(+) [RHEA:16049]
  alpha-ribazole 5'-phosphate + adenosylcob(III)inamide-GDP = adenosylcob(III)alamin 5'-phosphate + GMP + H(+) [RHEA:23560]
  Cofactors: Mg(2+)
  Location: Cell inner membrane; Multi-pass membrane protein
  Evidence for the pathway: by sequence model

Sub-pathway: precorrin-2 from uroporphyrinogen III
Step 1 of 1: Siroheme synthase, gene cysG (EcHS_A3564), UniProt A8A5H5, EC 2.1.1.107, 1.3.1.76, 4.99.1.4
  uroporphyrinogen III + 2 S-adenosyl-L-methionine = precorrin-2 + 2 S-adenosyl-L-homocysteine + H(+) [RHEA:32459]
  precorrin-2 + NAD(+) = sirohydrochlorin + NADH + 2 H(+) [RHEA:15613]
  siroheme + 2 H(+) = sirohydrochlorin + Fe(2+) [RHEA:24360]
  Evidence for the pathway: by sequence model

Sub-pathway: sirohydrochlorin from precorrin-2
Step 1 of 1: Siroheme synthase, gene cysG (EcHS_A3564), UniProt A8A5H5, EC 2.1.1.107, 1.3.1.76, 4.99.1.4
  uroporphyrinogen III + 2 S-adenosyl-L-methionine = precorrin-2 + 2 S-adenosyl-L-homocysteine + H(+) [RHEA:32459]
  precorrin-2 + NAD(+) = sirohydrochlorin + NADH + 2 H(+) [RHEA:15613]
  siroheme + 2 H(+) = sirohydrochlorin + Fe(2+) [RHEA:24360]
  Function: Multifunctional enzyme that catalyzes the SAM-dependent methylations of uroporphyrinogen III at position C-2 and C-7 to form precorrin-2 via precorrin-1. Then it catalyzes the NAD-dependent ring dehydrogenation of precorrin-2 to yield sirohydrochlorin. Finally, it catalyzes the ferrochelation of sirohydrochlorin to yield siroheme.
  Evidence for the pathway: by sequence model

Pathway: adenosylcobalamin biosynthesis (cofactor biosynthesis) in Escherichia coli O9:H4 (strain HS).
